sma-20 (WB:WBGene00004872)
GO-CAM causal activity model. Organism: Caenorhabditis elegans.

Annotated activities:
- WBGene00004872 acts causally upstream of or within multicellular organism growth [mutant phenotype: PMID 12717735]
- WBGene00004872 acts causally upstream of or within dauer larval development [mutant phenotype: PMID 12717735]
- WBGene00004872 acts causally upstream of or within nematode male tail tip morphogenesis [mutant phenotype: PMID 12717735]